RPS15A: innate immunity interactions
Curated in InnateDB. Organism: Homo sapiens.

- RNF2 interacts with RPS15A (physical association). anti bait coimmunoprecipitation, epithelial cell, prostate gland, PMID 24457600; affinity chromatography technology, PMID 24457600